Globoside GlcNAcGb3Cer

SwissLipids class SLM:000758316.
Synonyms: beta-D-GlcNAc-(1->3)-alpha-D-Gal-(1->4)-beta-D-Gal-(1->4)-beta-D-Glc-(1<->1')-ceramide
Parent class: Globoside
Formula: C30H50N2O23R2
SMILES: [C@H]([C@@H](*)O)(NC(=O)*)CO[C@@H]1O[C@@H]([C@@H](O[C@@H]2O[C@@H]([C@H](O[C@@H]3[C@@H]([C@@H](O[C@H]4[C@@H]([C@H]([C@H](O)[C@H](O4)CO)O)NC(C)=O)[C@H]([C@H](O3)CO)O)O)[C@@H]([C@H]2O)O)CO)[C@@H]([C@H]1O)O)CO
ChEBI: CHEBI:141180
Subclasses: Globoside GlcNAcGb3Cer (d18:0); Globoside GlcNAcGb3Cer (d18:1(4E)); Globoside GlcNAcGb3Cer (t18:0)